(S)-3-(imidazol-5-yl)lactate:NAD+ oxidoreductase
KEGG reaction R04185

[Equation]
(S)-3-(Imidazol-5-yl)lactate + NAD+ <=> Imidazol-5-yl-pyruvate + NADH + H+

[Compounds]
- NAD+ (C00003, C21H28N7O14P2)
- NADH (C00004, C21H29N7O14P2)
- H+ (C00080, H)
- Imidazol-5-yl-pyruvate (C03277, C6H6N2O3)
- (S)-3-(Imidazol-5-yl)lactate (C03817, C6H8N2O3)

[Substrate-product pairs]
- NAD+ / NADH (RC00001)
- Imidazol-5-yl-pyruvate / (S)-3-(Imidazol-5-yl)lactate (RC00031)

[Enzymes]
- 3-(imidazol-5-yl)lactate dehydrogenase (EC 1.1.1.111)

[Comment]
- NADP+ (see R04186)

[Cross-references]
- RHEA: 12039
